Regulon: FnrN regulon
Organism: Gluconacetobacter diazotrophicus PAl 5
Source: RegPrecise 3
Regulator type: Transcription factor
Regulation mode: activator (repressor)
Size: 3 genes in 2 operons
Method: comparative genomics reconstruction; positions are relative to the first gene's start codon
Biological process: Oxidative stress response; Nitrogen fixation
Effector: Oxygen
Regulator family: CRP
Regulator locus tag: Gdia_1984
Regulog: FnrN - Rhodospirillales

Regulated operons:
- fnrN. Site: GCATTGATTCAGATCAATTC at -126 (score 6). Genes: fnrN (Gdia_1984): Nitrogen fixation and oxygen response transcriptional regulator FnrN, Crp family.
- ompW-hemN. Site: CGGTTGATTCATGTCAAGGC at -94 (score 4.8). Genes: ompW (Gdia_1985): Outer membrane protein W precursor; hemN (Gdia_1986): Coproporphyrinogen III oxidase, oxygen-independent (EC 1.3.99.22).
